Paliperidone Palmitate
Macaca mulatta, Comparative Toxicogenomics Database, MeSH D000068882

Paliperidone Palmitate binds to protein:
- DRD2 (PMID 22214649)
